Relations of Homo sapiens KRBOX5 in Comparative Toxicogenomics Database, through Pathway Commons
Gene-to-gene relations here were derived automatically, often by joining two papers through a shared chemical. They need not mean that one gene acts on the other.

KRBOX5 has its expression controlled by INS [PMID 28628672].
KRBOX5 is affected by 2-palmitoylglycerol [PMID 37199045]; 3-isobutyl-1-methyl-7H-xanthine [PMID 28628672]; 4,4'-sulfonyldiphenol [PMID 28628672]; Arsenic Trioxide [PMID 25258189]; benzo[a]pyrene [PMID 27901495]; butanal [PMID 26079696]; dexamethasone [PMID 28628672]; dicrotophos [PMID 28302478]; indometacin [PMID 28628672]; sodium arsenite [PMID 34032870]; sodium dodecyl sulfate [PMID 31734321]; sunitinib [PMID 31533062]; valproic acid [PMID 23179753, 25979313, 27188386, 29154799].